An enzyme

Reaction
D-glyceraldehyde 3-phosphate + phosphate + NAD+ = 3-phospho-D-glyceroyl phosphate + NADH + H+

Reactions in KEGG
D-Glyceraldehyde 3-phosphate + Orthophosphate + NAD+ <=> 3-Phospho-D-glyceroyl phosphate + NADH + H+ (R01061)

Substrates
D-glyceraldehyde 3-phosphate; phosphate; NAD+

Products
3-phospho-D-glyceroyl phosphate; NADH; H+

Pathways
Glycolysis / Gluconeogenesis (map00010)
Carbon fixation in photosynthetic organisms (map00710)
Metabolic pathways (map01100)
Biosynthesis of secondary metabolites (map01110)
Microbial metabolism in diverse environments (map01120)

The enzyme described above: glyceraldehyde-3-phosphate dehydrogenase (phosphorylating)
EC 1.2.1.12
Class: Oxidoreductases > Acting on the aldehyde or oxo group of donors > With NAD+ or NADP+ as acceptor
Systematic name: D-glyceraldehyde-3-phosphate:NAD+ oxidoreductase (phosphorylating)
Also called: triosephosphate dehydrogenase (ambiguous); glyceraldehyde phosphate dehydrogenase; phosphoglyceraldehyde dehydrogenase; 3-phosphoglyceraldehyde dehydrogenase; NAD+-dependent glyceraldehyde phosphate dehydrogenase; glyceraldehyde phosphate dehydrogenase (NAD+); glyceraldehyde-3-phosphate dehydrogenase (NAD+); NADH-glyceraldehyde phosphate dehydrogenase; glyceraldehyde-3-P-dehydrogenase

Comment
Also acts very slowly on D-glyceraldehyde and some other aldehydes; thiols can replace phosphate.

Orthologs
glyceraldehyde 3-phosphate dehydrogenase (phosphorylating) (GAPDH, gapA, K00134): human GAPDH; budding yeast TDH3, TDH1, TDH2; Arabidopsis GAPC2, GAPCP-2, GAPCP-1, GAPC1; E. coli gapA
glyceraldehyde-3-phosphate dehydrogenase (phosphorylating), spermatogenic (GAPDHS, K10705): human GAPDHS

History
EC 1.2.1.12 created 1961

References
Caputto et al. Crystallization and identity of the triose and triosephosphate dehydrogenase of muscle. Nature (Lond) 156:630-631 (1945)
CORI GT et al. Crystalline d-glyceraldehyde-3-phosphate dehydrogenase from rabbit muscle. J Biol Chem 173:605-18 (1948) PMID:18910716
HAGEMAN RH and ARNON DI. The isolation of triosephosphate dehydrogenase from pea seeds. Arch Biochem 55:162-8 (1955) PMID:14362612
Velick et al. Glyceraldehyde 3-phosphate dehydrogenase. In: Boyer, P.D., Lardy, H. and Myrback, K. (Eds.), The Enzymes, 2nd ed., vol. 7, Academic Press, New York, 1963, p. 243-273.
Warburg et al. Isolierung und Krystallisation des Proteins des oxydierenden Garungsferments. Biochem Z 303:40-68 (1939)
Ryzlak MT and Pietruszko R. Heterogeneity of glyceraldehyde-3-phosphate dehydrogenase from human brain. Biochim Biophys Acta 954:309-24 (1988) PMID:3370218
